Curated chemical-gene interactions, Comparative Toxicogenomics Database
Organism: Mus musculus

The compound results in decreased expression of protein:
- Ccnd1, Cdk2 (PMID 19501152)

The compound results in decreased activity of protein:
- Raf1 (PMID 19501152)

Interactions in context:
- [the compound co-treated with Curcumin] results in decreased activity of MAPK1 protein (PMID 19501152)
- [the compound co-treated with Curcumin] results in decreased activity of MAPK3 protein (PMID 19501152)
- the compound inhibits the reaction [Curcumin results in increased activity of RAF1 protein] (PMID 19501152)

Effects on cell and tissue processes:
- the compound promotes the reaction [Fluorouracil results in decreased cell population proliferation], in Mesoderm, Cell Line, Tumor (PMID 17541943)
- the compound results in decreased cell population proliferation, in Mesoderm, Cell Line, Tumor (PMID 17541943)
- the compound inhibits the reaction [INS protein results in increased establishment of protein localization to plasma membrane], in 3T3-L1 Cells (PMID 30591588)
- the compound inhibits the reaction [[INS protein results in increased establishment of protein localization to plasma membrane] which affects the localization of SLC2A4 protein], in 3T3-L1 Cells (PMID 30591588)
- the compound inhibits the reaction [Fluorouracil results in decreased leukocyte proliferation], in Blood (PMID 17541943)

Compound: piperlongumine (MeSH C498077)
